One subsystem of iG2583_1286, a genome-scale metabolic model of Escherichia coli O55:H7 str. CB9615: 19 reactions and 19 genes.

1. Aspartate kinase, EC 2.7.2.4
   L-Aspartate + ATP ⇌ 4-Phospho-L-aspartate + ADP  (cytosol)
   Genes: thrA [G2583_0002] or metL [G2583_4752] or lysC [G2583_4849]

2. Aspartate-semialdehyde dehydrogenase, EC 1.2.1.11
   L-Aspartate 4-semialdehyde + NADP+ + Phosphate ⇌ 4-Phospho-L-aspartate + H+ + NADPH  (cytosol)
   Genes: asd [G2583_4134]

3. L-allo-threonine dehydrogenase, EC 1.1.1.381
   L-Allo-threonine + NADP+ ⇌ L-2-Amino-3-oxobutanoate + H+ + NADPH  (cytosol)
   Genes: ydfG [G2583_1906]

4. L-2-amino-3-oxobutanoate decarboxylation (spontaneous), EC 1.1.1.381
   L-2-Amino-3-oxobutanoate + H+ → Aminoacetone + CO2  (cytosol)
   Genes: none (spontaneous)

5. Aminopropanol dehydrogenase reversible, EC 2.3.1.37, 1.1.1.75
   Aminoacetone + H+ + NADH ⇌ 1-Aminopropan-2-ol + NAD+  (cytosol)
   Genes: gldA [G2583_4757]

6. Homoserine dehydrogenase (NADPH), EC 1.1.1.3
   L-Homoserine + NADP+ ⇌ L-Aspartate 4-semialdehyde + H+ + NADPH  (cytosol)
   Genes: metL [G2583_4752] or thrA [G2583_0002]

7. Dihydrodipicolinate synthase
   L-Aspartate 4-semialdehyde + Pyruvate → 2,3-Dihydrodipicolinate + 2 H2O + H+  (cytosol)
   Genes: dapA [G2583_3001]

8. Dihydrodipicolinate reductase (NADPH), EC 1.3.1.26
   2,3-Dihydrodipicolinate + H+ + NADPH → NADP+ + 2,3,4,5-Tetrahydrodipicolinate  (cytosol)
   Genes: dapB [G2583_0032]

9. Tetrahydrodipicolinate succinylase, EC 2.3.1.117
   H2O + Succinyl-CoA + 2,3,4,5-Tetrahydrodipicolinate → CoA + N-Succinyl-2-L-amino-6-oxoheptanedioate  (cytosol)
   Genes: dapD [G2583_0168]

10. Succinyldiaminopimelate transaminase, EC 2.6.1.17
   2-Oxoglutarate + N-Succinyl-LL-2,6-diaminoheptanedioate ⇌ L-Glutamate + N-Succinyl-2-L-amino-6-oxoheptanedioate  (cytosol)
   Genes: argD [G2583_4065]

11. Homoserine kinase, EC 2.7.1.39
   ATP + L-Homoserine → ADP + H+ + O-Phospho-L-homoserine  (cytosol)
   Genes: thrB [G2583_0003]

12. Threonine synthase, EC 4.2.3.1
   H2O + O-Phospho-L-homoserine → Phosphate + L-Threonine  (cytosol)
   Genes: thrC [G2583_0004]

13. Threonine aldolase, EC 4.1.2.5, 4.1.2.48
   L-Threonine → Acetaldehyde + Glycine  (cytosol)
   Genes: glyA [G2583_3081] or ltaE [G2583_1107]

14. Succinyl-diaminopimelate desuccinylase, EC 3.5.1.18
   H2O + N-Succinyl-LL-2,6-diaminoheptanedioate → LL-2,6-Diaminoheptanedioate + Succinate  (cytosol)
   Genes: dapE [G2583_2994]

15. Diaminopimelate epimerase, EC 5.1.1.7
   LL-2,6-Diaminoheptanedioate ⇌ Meso-2,6-Diaminoheptanedioate  (cytosol)
   Genes: dapF [G2583_4606]

16. Diaminopimelate decarboxylase, EC 4.1.1.20
   Meso-2,6-Diaminoheptanedioate + H+ → CO2 + L-Lysine  (cytosol)
   Genes: lysA [G2583_3495]

17. Lysine decarboxylase, EC 4.1.1.18
   H+ + L-Lysine → 1,5-Diaminopentane + CO2  (cytosol)
   Genes: ldcC [G2583_0189]

18. Phospho-L-threonine phosphatase (periplasmic), EC 3.1.3
   H2O + L-Threonine O-3-phosphate → Phosphate + L-Threonine  (periplasm)
   Genes: aphA [G2583_4880]

19. L-allo-Threonine Aldolase
   L-Allo-threonine → Acetaldehyde + Glycine  (cytosol)
   Genes: glyA [G2583_3081] or ltaE [G2583_1107]

Subsystem: Threonine and Lysine Metabolism